Organism: Homo sapiens
Source: PhosphoSitePlus regulatory sites

Modified sites with a known effect (16):
- Y980 phosphorylation: YASVNPEyFSAADVY | function: activity, induced; phosphorylation | process: cell cycle regulation; cell differentiation, altered; apoptosis, altered; cell growth, altered | PMID 10746631; 10786694; 7834637
- K1055 sumoylation: LNEASVMkEFNCHHV | domain PK_Tyr_Ser-Thr | function: intracellular localization | process: cell growth, induced; transcription, induced | other binding: DNA (induced) | PMID 20145208; 25448401
- K1130 sumoylation: MAYLNANkFVHRDLA | domain PK_Tyr_Ser-Thr | function: intracellular localization | process: cell growth, induced; transcription, induced | other binding: DNA (induced) | PMID 20145208; 25448401
- K1150 sumoylation: VAEDFTVkIGDFGMT | domain PK_Tyr_Ser-Thr | function: intracellular localization | process: transcription, induced | other binding: DNA (induced) | note: enhances nuclear localization and accumulation of IGF1-R, binding to DNA enhancer regions and inducing transcription. | PMID 20145208
- Y1161 phosphorylation: FGMTRDIyETDYYRK | domain PK_Tyr_Ser-Thr | function: activity, induced; molecular association, regulation; receptor internalization, altered; protein conformation; phosphorylation; enzymatic activity, induced | process: carcinogenesis, induced; cell growth, inhibited; apoptosis, induced; cell motility, induced; transcription, altered; signaling pathway regulation; autophagy, induced; cell growth, induced; apoptosis, inhibited | protein binding: Src (induced) | note: ; Induces STAT6 phosphorylation | PMID 11591350; 16037379; 16793764; 21685939; 30833419; 33318039; 34921013; 36149602; 38381845; 7588225
- Y1165 phosphorylation: RDIYETDyYRKGGKG | domain PK_Tyr_Ser-Thr | function: activity, induced; molecular association, regulation; protein conformation; phosphorylation; enzymatic activity, induced | process: carcinogenesis, induced; autophagy, induced; cell motility, induced; apoptosis, inhibited; transcription, altered | protein binding: Cbl-c (induced) | note: ; Induces STAT6 phosphorylation | PMID 11591350; 16793764; 34921013; 36543142; 38381845
- Y1166 phosphorylation: DIYETDYyRKGGKGL | domain PK_Tyr_Ser-Thr | function: activity, induced; protein conformation; enzymatic activity, induced; phosphorylation | process: autophagy, induced; apoptosis, inhibited; transcription, altered; cell growth, altered | note: ; Induces STAT6 phosphorylation | PMID 11591350; 15334055; 16793764; 34921013; 38381845; 7798258
- S1278 phosphorylation: EPGFREVsFYYSEEN | function: protein stabilization; molecular association, regulation; phosphorylation | process: signaling pathway regulation | protein binding: ARRB1 (induced) | note: S1278 induces transient association, while S1321 induces more stable association;   Akt phosphorylation, regulates ERK/Akt signaling pathway | PMID 22509025
- Y1280 phosphorylation: GFREVSFyYSEENKL | process: cell differentiation, altered; cell growth, altered | note: observed in quadruple mutant Y980/1280/1281/1346F | PMID 10786694
- Y1281 phosphorylation: FREVSFYySEENKLP | process: apoptosis, altered; cell differentiation, altered; cell growth, altered | PMID 10786694; 8972223
- S1310 phosphorylation: VPLDPSAsSSSLPLP | function: activity, induced; phosphorylation | process: cell differentiation, altered; apoptosis, altered; cell growth, altered | note: observed in Y980F +  S1310-1313A; ERK phosphorylation | PMID 10746631; 10786694
- S1311 phosphorylation: PLDPSASsSSLPLPD | function: activity, induced; phosphorylation | process: cell differentiation, altered; apoptosis, altered; cell growth, altered | note: observed in Y980F +  S1310-1313A; ERK phosphorylation | PMID 10746631; 10786694
- S1312 phosphorylation: LDPSASSsSLPLPDR | function: activity, induced; phosphorylation | process: cell differentiation, altered; apoptosis, altered; cell growth, altered | note: observed in Y980F +  S1310-1313A; ERK phosphorylation | PMID 10746631; 10786694
- S1313 phosphorylation: DPSASSSsLPLPDRH | function: activity, induced; phosphorylation | process: cell differentiation, altered; apoptosis, altered; cell growth, altered | note: observed in Y980F +  S1310-1313A; ERK phosphorylation | PMID 10746631; 10786694
- S1321 phosphorylation: LPLPDRHsGHKAENG | function: receptor internalization, induced; protein degradation; molecular association, regulation; phosphorylation | process: signaling pathway regulation | protein binding: ARRB1 (induced) | note: S1278 induces transient association, while S1321 induces more stable association;   Akt phosphorylation, regulates ERK/Akt signaling pathway | PMID 22509025
- Y1346 phosphorylation: SFDERQPyAHMNGGR | function: molecular association, regulation; enzymatic activity, induced | process: cell differentiation, altered; cell growth, altered | protein binding: Src (induced) | note: observed in quadruple mutant Y980/1280/1281/1346F | PMID 10786694; 16037379

Protein: IGF1R (insulin like growth factor 1 receptor)
Protein type: EC 2.7.10.1; KINASE; Kinase, protein; Membrane protein, integral; Protein kinase, TK; Protein kinase, tyrosine (receptor)
UniProt: P08069
